Pentose Phosphate Pathway in Escherichia coli APEC O1
Subsystem of iAPECO1_1312, a genome-scale metabolic model of Escherichia coli APEC O1. It holds 12 reactions and 13 genes.

1. Glucose 6-phosphate dehydrogenase, EC 1.1.1.363, 1.1.1.49
   D-Glucose 6-phosphate + Nicotinamide adenine dinucleotide phosphate <-> 6-phospho-D-glucono-1,5-lactone + H+ + Nicotinamide adenine dinucleotide phosphate - reduced  (cytosol)
   Genes: APECO1_RS09920

2. 6-phosphogluconolactonase, EC 3.1.1.31
   6-phospho-D-glucono-1,5-lactone + H2O -> 6-Phospho-D-gluconate + H+  (cytosol)
   Genes: APECO1_RS03710

3. 6-phosphogluconate dehydratase, EC 4.2.1.12
   6-Phospho-D-gluconate -> 2-Dehydro-3-deoxy-D-gluconate 6-phosphate + H2O  (cytosol)
   Genes: APECO1_RS09915

4. 2-dehydro-3-deoxy-phosphogluconate aldolase, EC 4.1.2.14, 4.1.2.55
   2-Dehydro-3-deoxy-D-gluconate 6-phosphate -> Glyceraldehyde 3-phosphate + Pyruvate  (cytosol)
   Genes: APECO1_RS09910

5. Transaldolase, EC 2.2.1.2
   Glyceraldehyde 3-phosphate + Sedoheptulose 7-phosphate <-> D-Erythrose 4-phosphate + D-Fructose 6-phosphate  (cytosol)
   Genes: APECO1_RS13785 or APECO1_RS00045

6. Sedoheptulose 1,7-bisphosphate D-glyceraldehyde-3-phosphate-lyase, EC 4.1.2.13
   Sedoheptulose 1,7-bisphosphate <-> Dihydroxyacetone phosphate + D-Erythrose 4-phosphate  (cytosol)
   Genes: APECO1_RS16560

7. Transketolase, EC 2.2.1.1
   D-Erythrose 4-phosphate + D-Xylulose 5-phosphate <-> D-Fructose 6-phosphate + Glyceraldehyde 3-phosphate  (cytosol)
   Genes: APECO1_RS13790

8. Transketolase, EC 2.2.1.1
   Alpha-D-Ribose 5-phosphate + D-Xylulose 5-phosphate <-> Glyceraldehyde 3-phosphate + Sedoheptulose 7-phosphate  (cytosol)
   Genes: APECO1_RS13790

9. Phosphofructokinase (s7p), EC 2.7.1.11
   ATP + Sedoheptulose 7-phosphate -> ADP + H+ + Sedoheptulose 1,7-bisphosphate  (cytosol)
   Genes: APECO1_RS22340

10. Phosphogluconate dehydrogenase, EC 1.1.1.44, 1.1.1.351
   6-Phospho-D-gluconate + Nicotinamide adenine dinucleotide phosphate -> CO2 + Nicotinamide adenine dinucleotide phosphate - reduced + D-Ribulose 5-phosphate  (cytosol)
   Genes: APECO1_RS11280

11. Ribulose 5-phosphate 3-epimerase, EC 5.1.3.1
   D-Ribulose 5-phosphate <-> D-Xylulose 5-phosphate  (cytosol)
   Genes: APECO1_RS19385

12. Ribose-5-phosphate isomerase, EC 5.3.1.6
   Alpha-D-Ribose 5-phosphate <-> D-Ribulose 5-phosphate  (cytosol)
   Genes: APECO1_RS16520 or APECO1_RS23430